Pathway figure: Views of predicted functional interactions
Paper: A human functional protein interaction network and its application to cancer data analysis. Guanming Wu, et al. Genome Biol. 2010;11(5):R53-R53. PMC2898064, F10
Candidate Homo sapiens genes, from OCR of the figure and alias matching: FAS, CD40, FASLG, CRADD

Caption: Views of predicted functional interactions. (a) FIs in a reaction diagram. (b) FIs in a pathway diagram.
